Pathway: LPS core biosynthesis
Organism: Helicobacter pylori (strain ATCC 700392 / 26695) (Campylobacter pylori)

Class: Bacterial outer membrane biogenesis

Member: Phosphoheptose isomerase, gene gmhA (HP_0857), UniProt O25528, EC 5.3.1.28
  2 D-sedoheptulose 7-phosphate = D-glycero-alpha-D-manno-heptose 7-phosphate + D-glycero-beta-D-manno-heptose 7-phosphate [RHEA:27489]
  Cofactors: Zn(2+)
  Location: Cytoplasm
Member: D-glycero-beta-D-manno-heptose-1,7-bisphosphate 7-phosphatase, gene gmhB (HP_0860), UniProt O25531, EC 3.1.3.82
  D-glycero-beta-D-manno-heptose 1,7-bisphosphate + H2O = D-glycero-beta-D-manno-heptose 1-phosphate + phosphate [RHEA:28518]
  Cofactors: Mg(2+), Zn(2+)
  Location: Cytoplasm
  Function: Converts the D-glycero-beta-D-manno-heptose 1,7-bisphosphate intermediate into D-glycero-beta-D-manno-heptose 1-phosphate by removing the phosphate group at the C-7 position.
Member: Bifunctional protein HldE, gene hldE (HP_0858), UniProt O25529, EC 2.7.1.167, 2.7.7.70
  D-glycero-beta-D-manno-heptose 7-phosphate + ATP = D-glycero-beta-D-manno-heptose 1,7-bisphosphate + ADP + H(+) [RHEA:27473]
  D-glycero-beta-D-manno-heptose 1-phosphate + ATP + H(+) = ADP-D-glycero-beta-D-manno-heptose + diphosphate [RHEA:27465]
